EC 1.14.11.58: ornithine lipid ester-linked acyl 2-hydroxylase (BRENDA)
Synonyms: olsC

Protein in Rhizobium tropici: olsC (Q4VFY5) [Vences-Guzman 2011, Rojas-Jimenez 2005]
Substrates and products in Rhizobium tropici: an ornithine lipid + 2-oxoglutarate + O2 -> a 2-hydroxyornithine lipid + succinate + CO2 [Vences-Guzman 2011, Rojas-Jimenez 2005]
Function in Rhizobium tropici: physiological function (ornithine lipid hydroxylase OlsC introduces a hydroxyl group at the 2 position of the secondary fatty acid of ornithine lipids. Mutants deficient in OlsC cause an increase in nodule number that is reverted by the deletion of hydroxylase OlsE. OlsC is important in conferring stress resistance) [Vences-Guzman 2011]; physiological function (hydroxylase OlsC modifies two species of ornithine-containing lipids in vivo, presumably by hydroxylation. A mutant carrying a nonpolar deletion in OlsC is symbiotically defective, whereas overexpressed OlsC in the complemented strain provokes an acid-sensitive phenotype) [Rojas-Jimenez 2005]
Names used in Rhizobium tropici: olsC [Vences-Guzman 2011, Rojas-Jimenez 2005]

Protein in Brucella microti: studied in [Conde-Alvarez 2018]
Function in Brucella microti: physiological function (a non-polar OlsC mutant does not synthesize hydroxylated ornithine lipid and complementation with a plasmid containing OlsC restores the wild-type phenotype. OlsC is not required for Brucella virulence in laboratory models) [Conde-Alvarez 2018]
Names used in Brucella microti: LpxO [Conde-Alvarez 2018]; olsC [Conde-Alvarez 2018]

Protein in Rhizobium tropici CIAT 899: olsC (Q4VFY5) [Vences-Guzman 2011, Rojas-Jimenez 2005]
Substrates and products in Rhizobium tropici CIAT 899: an ornithine lipid + 2-oxoglutarate + O2 -> a 2-hydroxyornithine lipid + succinate + CO2 [Vences-Guzman 2011, Rojas-Jimenez 2005]

References:
[Vences-Guzman 2011] Vences-Guzman, M.; Guan, Z.; Ormeno-Orrillo, E.; Gonzalez-Silva, N.; Lopez-Lara, I.; Marti­nez-Romero, E.; Geiger, O.; Sohlenkamp, C. Hydroxylated ornithine lipids increase stress tolerance in Rhizobium tropici CIAT899 (2011), Mol. Microbiol., 79, 1496-1514 .
[Rojas-Jimenez 2005] Rojas-Jimenez, K.; Sohlenkamp, C.; Geiger, O.; Martínez-Romero, E.; Werner, D.; Vinuesa, P. A CIC chloride channel homolog and ornithine-containing membrane lipids of Rhizobium tropici CIAT899 are involved in symbiotic efficiency and acid tolerance (2005), Mol. Plant Microbe Interact., 18, 1175-1185 .
[Conde-Alvarez 2018] Conde-Alvarez, R.; Palacios-Chaves, L.; Gil-Ramirez, Y.; Salvador-Bescos, M.; Barcena-Varela, M.; Aragon-Aranda, B.; Martinez-Gomez, E.; Zuniga-Ripa, A.; de Miguel, M.; Bartholomew, T.; Hanniffy, S.; Grillo, M.; Vences-Guzman, M.; Bengoechea, J Identification of lptA, lpxE, and lpxO, three genes involved in the remodeling of Brucella cell envelope (2018), Front. Microbiol., 8, 2657 .